Ortholog: ectonucleoside triphosphate diphosphohydrolase 5/6
KEGG ortholog K01511
Symbol: ENTPD5_6
EC: 3.6.1.6

## Reactions catalysed
* UDP + H2O <=> UMP + Orthophosphate (R00155)
* GDP + H2O <=> GMP + Orthophosphate (R00328)
* IDP + H2O <=> IMP + Orthophosphate (R00961)

## Pathways
* Purine metabolism (map00230)
* Pyrimidine metabolism (map00240)
* Metabolic pathways (map01100)
* Nucleotide metabolism (map01232)

## Functional classification
* Enzymes > 3. Hydrolases > 3.6  Acting on acid anhydrides > 3.6.1  In phosphorus-containing anhydrides > 3.6.1.6  nucleoside diphosphate phosphatase

## Genes in model organisms
* Homo sapiens (human): ENTPD6, ENTPD5
* Mus musculus (house mouse): Entpd6, Entpd5
* Drosophila melanogaster (fruit fly): NTPase
* Caenorhabditis elegans (nematode): uda-1
* Rattus norvegicus (rat): Entpd5, Entpd6
* Danio rerio (zebrafish): entpd6, entpd5a

## Cross-references
* GO: 0017110

## References
* Chadwick BP and Frischauf AM. The CD39-like gene family: identification of three new human members (CD39L2, CD39L3, and CD39L4), their murine homologues, and a member of the gene family from Drosophila melanogaster. Genomics 50:357-67 (1998) PMID:9676430
